Drug: Clofenotane (INN)
KEGG drug D07367
Also called: Dichlorojiphinyltrichloroethane; DDT

## Properties
  Formula: C14H9Cl5
  Exact mass: 351.9147
  Mol weight: 354.48

## Efficacy
  Insecticide

## Classification
  Anatomical Therapeutic Chemical (ATC) classification > P ANTIPARASITIC PRODUCTS, INSECTICIDES AND REPELLENTS > P03 ECTOPARASITICIDES, INCL. SCABICIDES, INSECTICIDES AND REPELLENTS > P03A ECTOPARASITICIDES, INCL. SCABICIDES > P03AB Chlorine containing products > P03AB01 Clofenotane

## Comment
  Chlorine compound
  Same as: C04623
  ATC code: P03AB01

## Cross-references
  CAS: 50-29-3
  PubChem: 51091704
  ChEBI: 16130
  PDB-CCD: 6WT[PDBj]
  LigandBox: D07367
  NIKKAJI: J2.295K
